Ortholog: oncoprotein-induced transcript 3 protein
KEGG ortholog K24431
Symbol: OPA3

## Genes in model organisms
- Homo sapiens (human): OIT3
- Rattus norvegicus (rat): Oit3
